CPX-1266
Organism: Saccharomyces cerevisiae S288C
Type: Gene Ontology causal activity model

Activities:
1. activity of CPX-1266 [direct assay, high throughput direct assay: PMID 10454550, PMID 14562095]
   occurs in: cytoplasm [PMID 10454550, PMID 14562095]

Gene products: CPX-1266